SECTM1: pathway-derived functional interactions
Reactome functional interaction network. Organism: Homo sapiens.

- SECTM1 is acted on by [expression control] ESR1, STAT1.